phage shock protein B
KEGG ortholog K03970
Symbol: pspB

## Functional classification
  KEGG Orthology (KO) > Brite Hierarchies > Protein families: signaling and cellular processes > Prokaryotic defense system
  Prokaryotic defense system > Toxin-antitoxin system (TA system) > Type II TA system > PspC-PspB

## Genes in model organisms
  Escherichia coli K-12 MG1655: pspB

## References
  Brissette JL et al. Characterization and sequence of the Escherichia coli stress-induced psp operon. J Mol Biol 220:35-48 (1991) PMID:1712397
